Heterotrimeric G-protein signaling pathway-Gi alpha and Gs alpha mediated pathway (part 1 of 2)
Source: PANTHER, through Pathway Commons. Organism: Homo sapiens.
Genes (143): ADCY1, ADCY2, ADCY3, ADCY4, ADCY5, ADCY6, ADCY7, ADCY8, ADCY9, ADORA1, ADORA2A, ADORA2B, ADORA3, ADRA1A, ADRA1B, ADRA1D, ADRA2B, ADRA2C, ADRB1, ADRB2, ADRB3, CALM1, CHRM1, CHRM2, CHRM3, CHRM4, CHRM5, CREB1, CREB3, CREB3L1, CREB3L2, CREB3L3, CREB3L4, CREB5, CREBBP, CREM, DRD1, DRD2, DRD4, DRD5, EP300, GNAI1, GNAI2, GNAI3, GNAL, GNB1, GNB2, GNG10, GNG12, GNG2, GNG3, GNG4, GNG5, GNG7, GNG8, GNGT1, GNGT2, GNRHR, GPR50, GPSM1, GPSM2, GRK1, GRK2, GRK3, GRK4, GRK5, GRK6, GRK7, GRM1, GRM2, GRM3, GRM4, GRM5, GRM6, GRM7, GRM8, GSK3A, GSK3B, GYS1, GYS2, HRH1, HRH2, HRH3, HRH4, HTR1A, HTR1B, HTR1D, HTR1E, HTR1F, HTR2A, HTR2B, HTR2C, HTR4, HTR5A, HTR6, HTR7, KCNJ3, KCNJ5, KCNJ6, KCNJ9, MTNR1A, MTNR1B, OPRD1, OPRK1, OPRL1, OPRM1, PHKA1, PHKA2, PHKB, PHKG1, PHKG2, PRKACA, PRKACB, PRKACG, PRKAR1A, PRKAR1B, PRKAR2A, PRKAR2B, PYGB, PYGL, PYGM, RGS1, RGS11, RGS12, RGS13, RGS14, RGS16, RGS17, RGS18, RGS19, RGS2, RGS3, RGS4, RGS5, RGS6, RGS7, RGS8, RGS9, SSTR1, SSTR2, SSTR3, SSTR4, SSTR5
Small molecules (5): 3',5'-cyclic AMP; ATP(4-); L-proline; glycogen; ligand
Pathway Commons derived these pairs by rule from the database's reactions. Any PMIDs belong to those reactions, and may not test the pair.

Network:
- 3',5'-cyclic AMP affects PRKACA [PMID 17369818, 18784251, 18799465]; PRKACB, PRKAR1A, PRKAR1B [PMID 17369818, 18784251]; PRKACG, PRKAR2A, PRKAR2B.
- ligand affects ADORA1, ADORA2A, ADORA2B, ADORA3, ADRA1A, ADRA1B, ADRA1D, ADRA2B, ADRA2C, ADRB1, ADRB2, ADRB3, CHRM1, CHRM2, CHRM3, CHRM4, CHRM5, DRD1, DRD2, DRD4, DRD5, GNAI1, GNAI2, GNAI3, GNAL, GNB1, GNB2, GNG10, GNG12, GNG2, GNG3, GNG4, GNG5, GNG7, GNG8, GNGT1, GNGT2, GNRHR, GPR50, GRM1, GRM2, GRM3, GRM4, GRM5, GRM6, GRM7, GRM8, HRH1, HRH2, HRH3, HRH4, HTR1A, HTR1B, HTR1D, HTR1E, HTR1F, HTR2A, HTR2B, HTR2C, HTR4, HTR5A, HTR6, HTR7, MTNR1A, MTNR1B, OPRD1, OPRK1, OPRL1, OPRM1, SSTR1, SSTR2, SSTR3, SSTR4, SSTR5.
- Each of ADCY1, ADCY2, ADCY4, ADCY5, ADCY6, ADCY7, ADCY8, ADCY9 changes the state of PRKACA, PRKACB, PRKACG [PMID 1677768, 2001286, 2114169, 3104109, 6328915, 7589461 and 20 more]; PRKAR1A, PRKAR1B, PRKAR2A, PRKAR2B [PMID 1677768, 2001286, 2114169, 3104109, 6328915, 7589461 and 23 more].
- ADCY3 changes the state of PRKACA, PRKACB, PRKACG [PMID 1677768, 2001286, 2114169, 3104109, 6328915, 7589461 and 21 more]; PRKAR1A, PRKAR1B, PRKAR2A, PRKAR2B [PMID 1677768, 2001286, 2114169, 3104109, 6328915, 7589461 and 24 more].
- Each of GNAI1, GNAI2, GNAI3 changes the state of ADCY1, ADCY2, ADCY3, ADCY4, ADCY5, ADCY6, ADCY7, ADCY8, ADCY9 [PMID 2551506, 7476905, 11040035].
- GNAL changes the state of ADCY1, ADCY2, ADCY3, ADCY4, ADCY5, ADCY6, ADCY7, ADCY8, ADCY9 [PMID 1319997, 10578131].
- Each of GNB1, GNB2, GNG10, GNG12, GNG2, GNG3, GNG4, GNG5, GNG7, GNG8, GNGT1, GNGT2 changes the state of KCNJ3, KCNJ5, KCNJ6, KCNJ9.
- Each of GPSM1, GPSM2 changes the state of GNAI1, GNAI2, GNAI3, GNB1, GNB2, GNG10, GNG12, GNG2, GNG3, GNG4, GNG5, GNG7, GNG8, GNGT1, GNGT2 [PMID 2534964, 2748346, 2834384, 3086311, 3113327, 8015379 and 10 more].
- Each of GRK2, GRK5 changes the state of ADRB2 [PMID 2871555, 7781920, 8120045, 8514797, 8662852, 8672451 and 26 more].
- Each of GRK3, GRK6 changes the state of ADRB2 [PMID 2871555, 7781920, 8120045, 8514797, 8672451, 11040066 and 23 more].
- GSK3B changes the state of GYS1 [PMID 8816781, 10364240, 14680475, 16873531, 17167773, 17478001 and 39 more].
- Each of RGS1, RGS11, RGS12, RGS13, RGS14, RGS16, RGS18, RGS19, RGS4, RGS5, RGS6, RGS7, RGS8, RGS9 changes the state of GNAI1, GNAI2, GNAI3 [PMID 7937899].
- GRK1 controls phosphorylation of ADORA1, ADORA2A, ADORA2B, ADORA3, ADRA1A, ADRA1B, ADRA1D, ADRA2B, ADRA2C, ADRB1, ADRB2, ADRB3, CHRM1, CHRM2, CHRM3, CHRM4, CHRM5, DRD1, DRD2, DRD4, DRD5, GNRHR, GPR50, GRM1, GRM2, GRM3, GRM4, GRM5, GRM6, GRM7, GRM8, HRH1, HRH2, HRH3, HRH4, HTR1A, HTR1B, HTR1D, HTR1E, HTR1F, HTR2A, HTR2B, HTR2C, HTR4, HTR5A, HTR6, HTR7, MTNR1A, MTNR1B, OPRD1, OPRL1, OPRM1, SSTR1, SSTR2, SSTR3, SSTR4, SSTR5; OPRK1 [PMID 18212250, 23086943].
- GRK2 controls phosphorylation of ADORA1, ADORA2A, ADORA2B, ADORA3, ADRA1A, ADRA1B, ADRA2B, ADRA2C, ADRB1, ADRB3, CHRM1, CHRM3, CHRM4, CHRM5, DRD1, DRD2, DRD4, DRD5, GNRHR, GPR50, GRM1, GRM2, GRM3, GRM4, GRM5, GRM6, GRM7, GRM8, HRH2, HRH3, HRH4, HTR1A, HTR1B, HTR1D, HTR1E, HTR1F, HTR2A, HTR2B, HTR2C, HTR4, HTR5A, HTR6, HTR7, MTNR1A, MTNR1B, OPRK1, SSTR1, SSTR2, SSTR3, SSTR4; ADRA1D [PMID 29551601, 30419287]; ADRB2 [PMID 8662852, 10499588, 11040066, 14691047, 14722251, 16280323 and 19 more]; CHRM2 [PMID 8119296, 9162044, 22275358]; HRH1 [PMID 10101032, 15107581, 15328002]; OPRD1 [PMID 10893226, 16135360, 17322005, 18395423, 18463167, 19344370 and 2 more]; OPRL1 [PMID 23086955, 30914485, 35504962]; OPRM1 [PMID 18463167, 21292762, 22375000, 35504962]; SSTR5 [PMID 23418396, 24637622].
- GRK3 controls phosphorylation of ADORA1, ADORA2A, ADORA2B, ADORA3, ADRA1A, ADRA1B, ADRA1D, ADRA2B, ADRA2C, ADRB1, ADRB3, CHRM1, CHRM2, CHRM3, CHRM4, CHRM5, DRD1, DRD2, DRD4, DRD5, GNRHR, GPR50, GRM1, GRM2, GRM3, GRM4, GRM5, GRM6, GRM7, GRM8, HRH1, HRH2, HRH3, HRH4, HTR1A, HTR1B, HTR1D, HTR1E, HTR1F, HTR2A, HTR2B, HTR2C, HTR4, HTR5A, HTR6, HTR7, MTNR1A, MTNR1B, OPRK1, OPRM1, SSTR1, SSTR3, SSTR4, SSTR5; ADRB2 [PMID 11040066, 14691047, 14722251, 16280323, 16331289, 16407241 and 16 more]; OPRD1 [PMID 10893226, 16135360, 17322005, 18395423, 18463167, 19344370 and 2 more]; OPRL1 [PMID 23086955, 30914485, 35504962]; SSTR2 [PMID 21330405, 21343287, 22538189, 23418396, 24565897, 24637622 and 1 more].
- Each of GRK4, GRK7 controls phosphorylation of ADORA1, ADORA2A, ADORA2B, ADORA3, ADRA1A, ADRA1B, ADRA1D, ADRA2B, ADRA2C, ADRB1, ADRB2, ADRB3, CHRM1, CHRM2, CHRM3, CHRM4, CHRM5, DRD1, DRD2, DRD4, DRD5, GNRHR, GPR50, GRM1, GRM2, GRM3, GRM4, GRM5, GRM6, GRM7, GRM8, HRH1, HRH2, HRH3, HRH4, HTR1A, HTR1B, HTR1D, HTR1E, HTR1F, HTR2A, HTR2B, HTR2C, HTR4, HTR5A, HTR6, HTR7, MTNR1A, MTNR1B, OPRD1, OPRK1, OPRL1, OPRM1, SSTR1, SSTR2, SSTR3, SSTR4, SSTR5.
- GRK5 controls phosphorylation of ADORA1, ADORA2A, ADORA2B, ADORA3, ADRA1A, ADRA1B, ADRA1D, ADRA2B, ADRA2C, ADRB1, ADRB3, CHRM1, CHRM2, CHRM3, CHRM4, CHRM5, DRD1, DRD2, DRD4, DRD5, GNRHR, GPR50, GRM1, GRM2, GRM3, GRM4, GRM5, GRM6, GRM7, GRM8, HRH1, HRH2, HRH3, HRH4, HTR1A, HTR1B, HTR1D, HTR1E, HTR1F, HTR2A, HTR2B, HTR2C, HTR4, HTR5A, HTR6, HTR7, MTNR1A, MTNR1B, OPRD1, OPRK1, OPRL1, OPRM1, SSTR1, SSTR2, SSTR3, SSTR4, SSTR5; ADRB2 [PMID 8662852, 10499588, 11040066, 14691047, 14722251, 16280323 and 19 more].
- GRK6 controls phosphorylation of ADORA1, ADORA2A, ADORA2B, ADORA3, ADRA1A, ADRA1B, ADRA1D, ADRA2B, ADRA2C, ADRB1, ADRB3, CHRM1, CHRM2, CHRM3, CHRM4, CHRM5, DRD1, DRD2, DRD4, DRD5, GNRHR, GPR50, GRM1, GRM2, GRM3, GRM4, GRM5, GRM6, GRM7, GRM8, HRH1, HRH2, HRH3, HRH4, HTR1A, HTR1B, HTR1D, HTR1E, HTR1F, HTR2A, HTR2B, HTR2C, HTR4, HTR5A, HTR6, HTR7, MTNR1A, MTNR1B, OPRD1, OPRK1, OPRL1, OPRM1, SSTR1, SSTR2, SSTR3, SSTR4, SSTR5; ADRB2 [PMID 11040066, 14691047, 14722251, 16280323, 16331289, 16407241 and 16 more].
- GSK3A controls phosphorylation of GYS1, GYS2.
- GSK3B controls phosphorylation of GYS1 [PMID 14680475, 16873531, 17167773, 17478001, 17698598, 18669648 and 37 more]; GYS2 [PMID 17478001].
- PRKACA controls phosphorylation of CALM1, CREB3, CREB3L1, CREB3L2, CREB3L3, CREB3L4, CREB5, CREBBP, EP300, PHKA1, PHKA2, PHKB, PHKG1, PHKG2; CREB1 [PMID 1545823, 2052361, 2573431, 7551568, 7608156, 7798217 and 138 more]; GSK3A [PMID 10716737, 11035810, 11085518, 11254732, 11289110, 11331582 and 92 more]; GSK3B [PMID 7980435, 8985174, 9722592, 10716737, 11035810, 11254732 and 341 more].
- Each of PRKACB, PRKACG controls phosphorylation of CALM1, CREB3, CREB3L1, CREB3L2, CREB3L3, CREB3L4, CREB5, CREBBP, EP300, GSK3A, GSK3B, PHKA1, PHKA2, PHKB, PHKG1, PHKG2; CREB1 [PMID 2052361, 2573431, 7551568, 7608156, 9687510, 9733829 and 15 more].
- Each of RGS1, RGS11, RGS12, RGS13, RGS14, RGS16, RGS17, RGS18, RGS19, RGS2, RGS3, RGS4, RGS5, RGS6, RGS7, RGS8, RGS9 controls phosphorylation of GNAI1, GNAI2, GNAI3.
- glycogen is consumed under control of GYS1, GYS2, PYGB, PYGL, PYGM.
- ATP(4-) is consumed under control of ADCY1, ADCY4, ADCY5, ADCY6, ADCY7, ADCY9 [PMID 1427768, 1677768, 2001286, 2114169, 3104109, 6328915 and 32 more]; ADCY2, ADCY8 [PMID 1677768, 2001286, 2114169, 3104109, 6328915, 7589461 and 19 more]; ADCY3 [PMID 1427768, 1677768, 2001286, 2114169, 3104109, 6328915 and 33 more].
- ATP(4-) is used to produce 3',5'-cyclic AMP.
- Each of ADCY1, ADCY2, ADCY3, ADCY4, ADCY6, ADCY7, ADCY8, ADCY9 controls production of 3',5'-cyclic AMP [PMID 7814360, 12834807, 14734786].
- ADCY5 controls production of 3',5'-cyclic AMP [PMID 7814360, 12834807, 14734786, 15521361].
- Each of RGS1, RGS11, RGS12, RGS13, RGS14, RGS16, RGS17, RGS18, RGS19, RGS2, RGS3, RGS4, RGS5, RGS6, RGS7, RGS8, RGS9 controls production of L-proline.
- Found in complexes with one another: ADORA1, GNAI1, GNB1, GNG10 [PMID 14734786, 25733868].
- Found in complexes with one another: ADORA2A, GNAI2, GNB1, GNG12 [PMID 14734786, 16172123, 25733868].
- Found in complexes with one another: ADORA2B, GNAI3, GNB1, GNG2 [PMID 7972043, 9238069, 10518015, 15782186, 16099817, 16221676 and 2 more].
- Found in complexes with one another: ADRB1, GNAL, GNB1, GNG3 [PMID 25733868].
- Found in complexes with one another: GNAI1, GNB1, GNG4, HTR1A [PMID 25733868].
- Found in complexes with one another: GNAI1, GNB1, GNG5, HTR1B [PMID 25733868].
- Found in complexes with one another: GNAI1, GNB1, GNG7, HTR1D [PMID 25733868].
- Found in complexes with one another: GNAI1, GNB1, GNG8, HTR1E [PMID 25733868].
- Found in complexes with one another: GNAI1, GNB1, GNGT1, HTR1F [PMID 9739091, 25733868].
- Found in complexes with one another: GNAI1, GNB1, GNGT2, HTR2A [PMID 14734786].
- Found in complexes with one another: GNAI1, GNB1, GNG10, HTR2B.
- Found in complexes with one another: GNAI1, GNB1, GNG10, HTR2C.
- Found in complexes with one another: GNAI1, GNB1, GNG10, HTR4.
- Found in complexes with one another: GNAI1, GNB1, GNG10, HTR5A.
- Found in complexes with one another: GNAI1, GNB1, GNG10, HTR6.
- Found in complexes with one another: GNAI1, GNB1, GNG10, HTR7.
- Found in complexes with one another: GNAI1, GNB1, GNG10, SSTR1.
- Found in complexes with one another: GNAI1, GNB1, GNG10, SSTR2.
- Found in complexes with one another: GNAI1, GNB1, GNG10, SSTR3.
- Found in complexes with one another: GNAI1, GNB1, GNG10, SSTR4.
- Found in complexes with one another: GNAI1, GNB1, GNG10, SSTR5.
- Found in complexes with one another: ADORA3, GNAI1, GNB1, GNG10.
- Found in complexes with one another: ADRA1A, GNAI1, GNB1, GNG10.
- Found in complexes with one another: ADRA1B, GNAI1, GNB1, GNG10.
- Found in complexes with one another: ADRA1D, GNAI1, GNB1, GNG10.
- Found in complexes with one another: ADRA2B, GNAI1, GNB1, GNG10.
- Found in complexes with one another: ADRA2C, GNAI1, GNB1, GNG10.
- Found in complexes with one another: CHRM1, GNAI1, GNB1, GNG10.
- Found in complexes with one another: CHRM2, GNAI1, GNB1, GNG10.
- Found in complexes with one another: CHRM3, GNAI1, GNB1, GNG10.
- Found in complexes with one another: CHRM4, GNAI1, GNB1, GNG10.
- Found in complexes with one another: CHRM5, GNAI1, GNB1, GNG10.
- Found in complexes with one another: DRD1, GNAI1, GNB1, GNG10 [PMID 14734786].
- Found in complexes with one another: DRD2, GNAI1, GNB1, GNG10 [PMID 14734786].
- Found in complexes with one another: DRD4, GNAI1, GNB1, GNG10 [PMID 14734786].
- Found in complexes with one another: DRD5, GNAI1, GNB1, GNG10 [PMID 14734786].
- Found in complexes with one another: GNAI1, GNB1, GNG10, GPR50.
- Found in complexes with one another: GNAI1, GNB1, GNG10, GRM1 [PMID 14734786].
- Found in complexes with one another: GNAI1, GNB1, GNG10, GRM2 [PMID 14734786].
- Found in complexes with one another: GNAI1, GNB1, GNG10, GRM3 [PMID 14734786].
- Found in complexes with one another: GNAI1, GNB1, GNG10, GRM4 [PMID 14734786].
- Found in complexes with one another: GNAI1, GNB1, GNG10, GRM5 [PMID 14734786].
- Found in complexes with one another: GNAI1, GNB1, GNG10, GRM6 [PMID 14734786].
- Found in complexes with one another: GNAI1, GNB1, GNG10, GRM7 [PMID 14734786].
- Found in complexes with one another: GNAI1, GNB1, GNG10, GRM8 [PMID 14734786].
- Found in complexes with one another: GNAI1, GNB1, GNG10, MTNR1A [PMID 20859254].
- Found in complexes with one another: GNAI1, GNB1, GNG10, MTNR1B.
- Found in complexes with one another: GNAI1, GNB1, GNG10, OPRD1.
- Found in complexes with one another: GNAI1, GNB1, GNG10, OPRK1.
- Found in complexes with one another: GNAI1, GNB1, GNG10, OPRL1.
- Found in complexes with one another: GNAI1, GNB1, GNG10, OPRM1.
- Found in complexes with one another: ADRB2, GNAL, GNB1, GNG10.
- Found in complexes with one another: ADRB3, GNAL, GNB1, GNG10.
- Found in complexes with one another: GNAL, GNB1, GNG10, GNRHR.
- Found in complexes with one another: GNAL, GNB1, GNG10, HRH1.
- Found in complexes with one another: GNAL, GNB1, GNG10, HRH2.
- Found in complexes with one another: GNAL, GNB1, GNG10, HRH3.
- Found in complexes with one another: GNAL, GNB1, GNG10, HRH4.
- Found in complexes with one another: ADORA1, GNAI1, GNB2, GNG10 [PMID 25733868].
- Found in complexes with one another: ADORA2A, GNAI2, GNB2, GNG12 [PMID 25733868].
- Found in complexes with one another: ADORA2B, GNAI3, GNB2, GNG2 [PMID 25733868].
- Found in complexes with one another: ADRB1, GNAL, GNB2, GNG3 [PMID 25733868].
- Found in complexes with one another: GNAI2, GNB2, GNG4, HTR1A [PMID 25733868].
- Found in complexes with one another: GNAI2, GNB2, GNG5, HTR1B [PMID 25733868].
- Found in complexes with one another: GNAI2, GNB2, GNG7, HTR1D [PMID 25733868].
- Found in complexes with one another: GNAI2, GNB2, GNG8, HTR1E [PMID 25733868].
- Found in complexes with one another: GNAI2, GNB2, GNGT1, HTR1F [PMID 25733868].
- Found in complexes with one another: GNAI2, GNB2, GNGT2, HTR2A [PMID 14734786].
- Found in complexes with one another: GNAI2, GNB2, GNG10, HTR2B.
- Found in complexes with one another: GNAI2, GNB2, GNG12, HTR2C.
- Found in complexes with one another: GNAI2, GNB2, GNG12, HTR4.
- Found in complexes with one another: GNAI2, GNB2, GNG12, HTR5A.
- Found in complexes with one another: GNAI2, GNB2, GNG12, HTR6.
- Found in complexes with one another: GNAI2, GNB2, GNG12, HTR7.
- Found in complexes with one another: GNAI2, GNB2, GNG12, SSTR1.
- Found in complexes with one another: GNAI2, GNB2, GNG12, SSTR2.
- Found in complexes with one another: GNAI2, GNB2, GNG12, SSTR3.
- Found in complexes with one another: GNAI2, GNB2, GNG12, SSTR4.
- Found in complexes with one another: GNAI2, GNB2, GNG12, SSTR5.
- Found in complexes with one another: ADORA3, GNAI2, GNB2, GNG12.
- Found in complexes with one another: ADRA1A, GNAI2, GNB2, GNG12.
- Found in complexes with one another: ADRA1B, GNAI2, GNB2, GNG12.
- Found in complexes with one another: ADRA1D, GNAI2, GNB2, GNG12.
- Found in complexes with one another: ADRA2B, GNAI2, GNB2, GNG12.
- Found in complexes with one another: ADRA2C, GNAI2, GNB2, GNG12.
- Found in complexes with one another: CHRM1, GNAI2, GNB2, GNG12.
- Found in complexes with one another: CHRM2, GNAI2, GNB2, GNG12.
- Found in complexes with one another: CHRM3, GNAI2, GNB2, GNG12.
- Found in complexes with one another: CHRM4, GNAI2, GNB2, GNG12.
- Found in complexes with one another: CHRM5, GNAI2, GNB2, GNG12.
- Found in complexes with one another: DRD1, GNAI2, GNB2, GNG12 [PMID 14734786].
- Found in complexes with one another: DRD2, GNAI2, GNB2, GNG12 [PMID 14734786].
- Found in complexes with one another: DRD4, GNAI2, GNB2, GNG12 [PMID 14734786].
- Found in complexes with one another: DRD5, GNAI2, GNB2, GNG12 [PMID 14734786].
- Found in complexes with one another: GNAI2, GNB2, GNG12, GPR50.
- Found in complexes with one another: GNAI2, GNB2, GNG12, GRM1 [PMID 14734786].
- Found in complexes with one another: GNAI2, GNB2, GNG12, GRM2 [PMID 14734786].
- Found in complexes with one another: GNAI2, GNB2, GNG12, GRM3 [PMID 14734786].
- Found in complexes with one another: GNAI2, GNB2, GNG12, GRM4 [PMID 14734786].
- Found in complexes with one another: GNAI2, GNB2, GNG12, GRM5 [PMID 14734786].
- Found in complexes with one another: GNAI2, GNB2, GNG12, GRM6 [PMID 14734786].
- Found in complexes with one another: GNAI2, GNB2, GNG12, GRM7 [PMID 14734786].
- Found in complexes with one another: GNAI2, GNB2, GNG12, GRM8 [PMID 14734786].
- Found in complexes with one another: GNAI2, GNB2, GNG12, MTNR1A.
- Found in complexes with one another: GNAI2, GNB2, GNG12, MTNR1B.
- Found in complexes with one another: GNAI2, GNB2, GNG12, OPRD1.
- Found in complexes with one another: GNAI2, GNB2, GNG12, OPRK1.
- Found in complexes with one another: GNAI2, GNB2, GNG12, OPRL1.
- Found in complexes with one another: GNAI2, GNB2, GNG12, OPRM1.
- Found in complexes with one another: ADRB2, GNB2, GNG12.
- Found in complexes with one another: ADRB3, GNB2, GNG12.
- Found in complexes with one another: GNB2, GNG12, GNRHR.
- Found in complexes with one another: GNB2, GNG12, HRH1.
- Found in complexes with one another: GNB2, GNG12, HRH2.
- Found in complexes with one another: GNB2, GNG12, HRH3.
- Found in complexes with one another: GNB2, GNG12, HRH4.
- Found in complexes with one another: ADORA2A, GNAI3, GNG10.
- Found in complexes with one another: GNAI3, GNG10, HTR1A.
- Found in complexes with one another: GNAI3, GNG10, HTR1B.
- Found in complexes with one another: GNAI3, GNG10, HTR1D.
- Found in complexes with one another: GNAI3, GNG10, HTR1E.
- Found in complexes with one another: GNAI3, GNG10, HTR1F.
- Found in complexes with one another: GNAI3, GNG10, HTR2A.
- Found in complexes with one another: ADORA2B, GNAI1, GNG10 [PMID 14734786].
- Found in complexes with one another: ADRB1, GNG10.
- Found in complexes with one another: ADORA1, GNAI1, GNG12 [PMID 25733868].
- Found in complexes with one another: ADORA2B, GNAI3, GNG12.
- Found in complexes with one another: ADRB1, GNAL, GNG12.
- Found in complexes with one another: GNAL, GNG12, HTR1A.
- Found in complexes with one another: GNAL, GNG12, HTR1B.
- Found in complexes with one another: GNAL, GNG12, HTR1D.
- Found in complexes with one another: GNAL, GNG12, HTR1E.
- Found in complexes with one another: GNAL, GNG12, HTR1F.
- Found in complexes with one another: GNAL, GNG12, HTR2A.
- Found in complexes with one another: GNAI3, GNG12, HTR2B.
- Found in complexes with one another: ADORA1, GNAI1, GNG2 [PMID 25733868].
- Found in complexes with one another: ADORA2A, GNAI2, GNG2.
- Found in complexes with one another: ADRB1, GNAL, GNG2.
- Found in complexes with one another: GNG2, HTR1A.
- Found in complexes with one another: GNG2, HTR1B.
- Found in complexes with one another: GNG2, HTR1D.
- Found in complexes with one another: GNG2, HTR1E.
- Found in complexes with one another: GNG2, HTR1F.
- Found in complexes with one another: GNG2, HTR2A.
- Found in complexes with one another: GNAL, GNG2, HTR2B.
- Found in complexes with one another: GNAI3, GNG2, HTR2C.
- Found in complexes with one another: GNAI3, GNG2, HTR4.
- Found in complexes with one another: GNAI3, GNG2, HTR5A.
- Found in complexes with one another: GNAI3, GNG2, HTR6.
- Found in complexes with one another: GNAI3, GNG2, HTR7.
- Found in complexes with one another: GNAI3, GNG2, SSTR1.
- Found in complexes with one another: GNAI3, GNG2, SSTR2.
- Found in complexes with one another: GNAI3, GNG2, SSTR3.
- Found in complexes with one another: GNAI3, GNG2, SSTR4.
- Found in complexes with one another: GNAI3, GNG2, SSTR5.
- Found in complexes with one another: ADORA3, GNAI3, GNG2.
- Found in complexes with one another: ADRA1A, GNAI3, GNG2.
- Found in complexes with one another: ADRA1B, GNAI3, GNG2.
- Found in complexes with one another: ADRA1D, GNAI3, GNG2.
- Found in complexes with one another: ADRA2B, GNAI3, GNG2.
- Found in complexes with one another: ADRA2C, GNAI3, GNG2.
- Found in complexes with one another: CHRM1, GNAI3, GNG2.
- Found in complexes with one another: CHRM2, GNAI3, GNG2.
- Found in complexes with one another: CHRM3, GNAI3, GNG2.
- Found in complexes with one another: CHRM4, GNAI3, GNG2.
- Found in complexes with one another: CHRM5, GNAI3, GNG2.
- Found in complexes with one another: DRD1, GNAI3, GNG2.
- Found in complexes with one another: DRD2, GNAI3, GNG2.
- Found in complexes with one another: DRD4, GNAI3, GNG2.
- Found in complexes with one another: DRD5, GNAI3, GNG2.
- Found in complexes with one another: GNAI3, GNG2, GPR50.
- Found in complexes with one another: GNAI3, GNG2, GRM1.
- Found in complexes with one another: GNAI3, GNG2, GRM2.
- Found in complexes with one another: GNAI3, GNG2, GRM3.
- Found in complexes with one another: GNAI3, GNG2, GRM4.
- Found in complexes with one another: GNAI3, GNG2, GRM5.
- Found in complexes with one another: GNAI3, GNG2, GRM6.
- Found in complexes with one another: GNAI3, GNG2, GRM7.
- Found in complexes with one another: GNAI3, GNG2, GRM8.
- Found in complexes with one another: GNAI3, GNG2, MTNR1A.
- Found in complexes with one another: GNAI3, GNG2, MTNR1B.
- Found in complexes with one another: GNAI3, GNG2, OPRD1.
- Found in complexes with one another: GNAI3, GNG2, OPRK1.
- Found in complexes with one another: GNAI3, GNG2, OPRL1.
- Found in complexes with one another: GNAI3, GNG2, OPRM1.
- Found in complexes with one another: ADRB2, GNG2.
- Found in complexes with one another: ADRB3, GNG2.
- Found in complexes with one another: GNG2, GNRHR.
- Found in complexes with one another: GNG2, HRH1.
- Found in complexes with one another: GNG2, HRH2.
- Found in complexes with one another: GNG2, HRH3.
- Found in complexes with one another: GNG2, HRH4.
- Found in complexes with one another: ADORA1, GNAI1, GNG3 [PMID 25733868].
- Found in complexes with one another: ADORA2A, GNAI2, GNG3.
- Found in complexes with one another: ADORA2B, GNAI3, GNG3.
- Found in complexes with one another: GNG3, HTR1A.
- Found in complexes with one another: GNG3, HTR1B.
- Found in complexes with one another: GNG3, HTR1D.
- Found in complexes with one another: GNG3, HTR1E.
- Found in complexes with one another: GNG3, HTR1F.
- Found in complexes with one another: GNG3, HTR2A.
- Found in complexes with one another: GNG3, HTR2B.
- Found in complexes with one another: GNAL, GNG3, HTR2C.
- Found in complexes with one another: GNAL, GNG3, HTR4.
- Found in complexes with one another: GNAL, GNG3, HTR5A.
- Found in complexes with one another: GNAL, GNG3, HTR6.
- Found in complexes with one another: GNAL, GNG3, HTR7.
- Found in complexes with one another: GNAL, GNG3, SSTR1.
- Found in complexes with one another: GNAL, GNG3, SSTR2.
- Found in complexes with one another: GNAL, GNG3, SSTR3.